# L20_leader regulon

Organism: Bacillus cereus ATCC 14579
Source: RegPrecise 3
Regulator type: RNA regulatory element
Size: 3 genes in 1 operons
Method: comparative genomics reconstruction; positions are relative to the first gene's start codon

Regulated operons:
- infC-rpmI-rplT. Element: GTGGAACAAGTAGAA... at -185 (score 88.8). Genes: infC (BC4575): Translation initiation factor 3; rpmI (BC4574): LSU ribosomal protein L35p; rplT (BC4573): LSU ribosomal protein L20p.

Biological process: Ribosome biogenesis
Regulator family: RF00558
Regulog: L20_leader - Bacillales
